tetracosanoate + ATP + CoA = tetracosanoyl-CoA + AMP + diphosphate
Rhea reaction RHEA:33639

Left side:
- tetracosanoate: CHEBI:31014; formula C24H47O2, charge -1; SMILES CCCCCCCCCCCCCCCCCCCCCCCC(=O)[O-]
- ATP [ATP(4−)]: CHEBI:30616; formula C10H12N5O13P3, charge -4; SMILES Nc1ncnc2c1ncn2[C@@H]1O[C@H](COP(=O)([O-])OP(=O)([O-])OP(=O)([O-])[O-])[C@@H](O)[C@H]1O
- CoA [coenzyme A(4−)]: CHEBI:57287; formula C21H32N7O16P3S, charge -4; SMILES CC(C)(COP(=O)([O-])OP(=O)([O-])OC[C@H]1O[C@@H](n2cnc3c(N)ncnc32)[C@H](O)[C@@H]1OP(=O)([O-])[O-])[C@@H](O)C(=O)NCCC(=O)NCCS
Right side:
- tetracosanoyl-CoA [tetracosanoyl-CoA(4−)]: CHEBI:65052; formula C45H78N7O17P3S, charge -4; SMILES CCCCCCCCCCCCCCCCCCCCCCCC(=O)SCCNC(=O)CCNC(=O)[C@H](O)C(C)(C)COP(=O)([O-])OP(=O)([O-])OC[C@H]1O[C@@H](n2cnc3c(N)ncnc32)[C@H](O)[C@@H]1OP(=O)([O-])[O-]
- AMP [adenosine 5'-monophosphate(2−)]: CHEBI:456215; formula C10H12N5O7P, charge -2; SMILES Nc1ncnc2c1ncn2[C@@H]1O[C@H](COP(=O)([O-])[O-])[C@@H](O)[C@H]1O
- diphosphate [diphosphate(3−)]: CHEBI:33019; formula HO7P2, charge -3; SMILES O=P([O-])([O-])OP(=O)([O-])O
Reaction SMILES (left to right): CCCCCCCCCCCCCCCCCCCCCCCC(=O)[O-].NC1=NC=NC2=C1N=CN2[C@@H]1O[C@H](COP(=O)([O-])OP(=O)([O-])OP(=O)([O-])[O-])[C@@H](O)[C@H]1O.CC(C)(COP(=O)([O-])OP(=O)([O-])OC[C@H]1O[C@@H](N2C=NC3=C2N=CN=C3N)[C@H](O)[C@@H]1OP(=O)([O-])[O-])[C@@H](O)C(=O)NCCC(=O)NCCS>>CCCCCCCCCCCCCCCCCCCCCCCC(=O)SCCNC(=O)CCNC(=O)[C@H](O)C(C)(C)COP(=O)([O-])OP(=O)([O-])OC[C@H]1O[C@@H](N2C=NC3=C2N=CN=C3N)[C@H](O)[C@@H]1OP(=O)([O-])[O-].NC1=NC=NC2=C1N=CN2[C@@H]1O[C@H](COP(=O)([O-])[O-])[C@@H](O)[C@H]1O.O=P([O-])([O-])OP(=O)([O-])O
Status: approved, chemically balanced.
Gene Ontology function: GO:0031957 very long-chain fatty acid-CoA ligase activity
Specific form of: a very long-chain fatty acid + ATP + CoA = a very long-chain fatty acyl-CoA + AMP + diphosphate (RHEA:54536)

Enzymes curated in Swiss-Prot (33 proteins, 10 organisms):
- Homo sapiens (Human): SLC27A2, Long-chain fatty acid transport protein 2 (O14975; physiological direction left-to-right; experimental; PMID:10198260, PMID:10749848, PMID:21768100, PMID:20530735); ACSF3, Malonate--CoA ligase ACSF3, mitochondrial (Q4G176; physiological direction left-to-right; experimental; PMID:17762044); ACSBG2, Long-chain-fatty-acid--CoA ligase ACSBG2 (Q5FVE4; physiological direction left-to-right; experimental; PMID:16762313); SLC27A3, Long-chain fatty acid transport protein 3 (Q5K4L6; physiological direction left-to-right; by similarity); SLC27A4, Long-chain fatty acid transport protein 4 (Q6P1M0; physiological direction left-to-right; by similarity); SLC27A1, Long-chain fatty acid transport protein 1 (Q6PCB7; physiological direction left-to-right; by similarity); ACSBG1, Long-chain-fatty-acid--CoA ligase ACSBG1 (Q96GR2; physiological direction left-to-right; experimental; PMID:10954726); SLC27A6, Long-chain fatty acid transport protein 6 (Q9Y2P4; physiological direction left-to-right; by similarity); SLC27A5, Long-chain fatty acid transport protein 5 (Q9Y2P5; physiological direction left-to-right; experimental; PMID:10479480)
- Mus musculus (Mouse): Slc27a6, Long-chain fatty acid transport protein 6 (E9Q9W4; physiological direction left-to-right; experimental; PMID:15699031); Slc27a2, Long-chain fatty acid transport protein 2 (O35488; physiological direction left-to-right; experimental; PMID:15699031, PMID:20530735); Slc27a3, Long-chain fatty acid transport protein 3 (O88561; physiological direction left-to-right; experimental; PMID:15469937, PMID:15699031); Acsbg2, Long-chain-fatty-acid--CoA ligase ACSBG2 (Q2XU92; physiological direction left-to-right; by similarity); Acsf3, Malonate--CoA ligase ACSF3, mitochondrial (Q3URE1; physiological direction left-to-right; by similarity); Slc27a5, Long-chain fatty acid transport protein 5 (Q4LDG0; physiological direction left-to-right; by similarity); Slc27a1, Long-chain fatty acid transport protein 1 (Q60714; physiological direction left-to-right; experimental; PMID:15699031); Slc27a4, Long-chain fatty acid transport protein 4 (Q91VE0; physiological direction left-to-right; experimental; PMID:15699031); Acsbg1, Long-chain-fatty-acid--CoA ligase ACSBG1 (Q99PU5; physiological direction left-to-right; experimental; PMID:14516277)
- Mycobacterium tuberculosis (strain ATCC 25618 / H37Rv): fadD13, Long-chain-fatty-acid--CoA ligase FadD13 (P9WQ37; physiological direction left-to-right; experimental; PMID:20027301)
- Rattus norvegicus (Rat): Acsbg2, Long-chain-fatty-acid--CoA ligase ACSBG2 (A1L1K7; physiological direction left-to-right; by similarity); Slc27a2, Long-chain fatty acid transport protein 2 (P97524; physiological direction left-to-right; experimental; PMID:8939997, PMID:10640429); Slc27a1, Long-chain fatty acid transport protein 1 (P97849; physiological direction left-to-right; by similarity); Slc27a5, Long-chain fatty acid transport protein 5 (Q9ES38; physiological direction left-to-right; by similarity)
- Saccharomyces cerevisiae (strain ATCC 204508 / S288c) (Baker's yeast): FAT1, Very long-chain fatty acid transport protein (P38225; physiological direction left-to-right; experimental; PMID:12601005, PMID:15699031)
- Bos taurus (Bovine): ACSBG1, Long-chain-fatty-acid--CoA ligase ACSBG1 (Q2KHW5; physiological direction left-to-right; by similarity); SLC27A1, Long-chain fatty acid transport protein 1 (Q3ZKN0; physiological direction left-to-right; by similarity); ACSF3, Malonate--CoA ligase ACSF3, mitochondrial (Q58DN7; physiological direction left-to-right; by similarity)
- Gallus gallus (Chicken): ACSBG2, Long-chain-fatty-acid--CoA ligase ACSBG2 (Q5ZKR7; physiological direction left-to-right; by similarity)
- Macaca fascicularis (Crab-eating macaque) (Cynomolgus monkey): SLC27A4, Long-chain fatty acid transport protein 4 (Q4R3Y4; physiological direction left-to-right; by similarity); ACSBG1, Long-chain-fatty-acid--CoA ligase ACSBG1 (Q4R4P9; physiological direction left-to-right; by similarity)
- Pongo abelii (Sumatran orangutan) (Pongo pygmaeus abelii): SLC27A4, Long-chain fatty acid transport protein 4 (Q5RDY4; physiological direction left-to-right; by similarity)
- Xenopus laevis (African clawed frog): acsf3, Malonate--CoA ligase ACSF3, mitochondrial (Q6GLK6; physiological direction left-to-right; by similarity); acsbg2, Long-chain-fatty-acid--CoA ligase ACSBG2 (Q7ZYC4; physiological direction left-to-right; by similarity)

Literature: PMID:16762313, PMID:10198260, PMID:20027301, PMID:10479480, PMID:17762044, PMID:10749848, PMID:15469937, PMID:8206942, PMID:15699031, PMID:18258213, PMID:21768100
